BIR1 (SGD:S000003849)
Organism: Saccharomyces cerevisiae S288C
Type: Gene Ontology causal activity model

Annotated activities:
- BIR1 acts in mitotic spindle assembly checkpoint signaling [mutant phenotype: PMID 22908045]
- BIR1 acts in apoptotic process [mutant phenotype: PMID 16608876]
- BIR1 acts in chromosome segregation [mutant phenotype: PMID 10557299]
- BIR1 acts in sister chromatid biorientation [mutant phenotype: PMID 19528231]
- BIR1 acts in mitotic spindle elongation [mutant phenotype: PMID 16381814]
- BIR1 has zinc ion binding [automatically integrated combinatorial: PMID 30358795]
Other statements:
- BIR1 (located in cytoplasm) [direct assay: PMID 16608876]
- BIR1 (located in kinetochore) [genetic interaction: PMID 10557299]
- BIR1 (located in microtubule) [high throughput direct assay: PMID 22842922]
- BIR1 (located in mitochondrion) [high throughput direct assay: PMID 14576278]
- BIR1 (located in nucleus) [direct assay: PMID 16608876]
- BIR1 (located in spindle midzone) [direct assay: PMID 16381814]
- BIR1 (located in spindle) [direct assay: PMID 16381814]
- BIR1 (part of chromosome passenger complex) [direct assay: PMID 19158380]